Ligand: DOC (made or released through CYP21A2)
Organism: Homo sapiens

Receptors in cell-cell communication lists:
- NR3C2 (Mineralocorticoid receptor): listed by CellChatDB v2; Desoxycorticosterone signalling; non-protein signaling